Relations of Homo sapiens CYP2C18 in Recon X, through Pathway Commons
These relations were computed from reaction records, so a cited paper may support only one of the underlying steps.

CYP2C18 catalyses a step that follows the step catalysed by ACSL1 [PMID 9694844, 9784915]; ACSL3 [PMID 9694844, 9784915]; ACSL4 [PMID 9694844, 9784915]; ACSL5 [PMID 9694844, 9784915]; EPHX1; HSD17B2 [PMID 8099587, 9380738]; HSD17B7 [PMID 9380738, 12732193]; SLC27A2 [PMID 9694844, 9784915]; STS [PMID 2668275, 6957717, 10337002, 12038704].
CYP2C18 catalyses a step that precedes the step catalysed by ACSL1 [PMID 9694844, 9784915]; ACSL3 [PMID 9694844, 9784915]; ACSL4 [PMID 9694844, 9784915]; ACSL5 [PMID 9694844, 9784915]; ADH1A [PMID 8110777, 9806434, 11128434, 11762128, 12592711, 15579107]; ADH1B [PMID 8110777, 9806434, 11128434, 11762128, 12592711, 15579107]; ADH1C [PMID 8110777, 9806434, 11128434, 11762128, 12592711, 15579107]; ADH4 [PMID 8110777, 9806434, 11128434, 11762128, 12592711, 15579107]; ADH5 [PMID 8110777, 9806434, 11128434, 11762128, 12592711, 15579107]; ADH6 [PMID 8110777, 9806434, 11128434, 11762128, 12592711, 15579107]; ADH7 [PMID 8110777, 9806434, 11128434, 11762128, 12592711, 15579107]; ADHFE1 [PMID 8110777, 9806434, 11128434, 11762128, 12592711, 15579107]; EPHX1; EPX [PMID 8110777, 10464338, 15579107]; PTGR3 [PMID 8110777, 9806434, 11128434, 11762128, 12592711, 15579107]; SLC27A2 [PMID 9694844, 9784915].
CYP2C18 controls consumption of 17beta-estradiol [PMID 9380738]; antipyrine [PMID 8110777, 15579107]; arachidonate [PMID 8651708]; benzo[a]pyrene; dibenzo[a,l]pyrene; estrone [PMID 10337002, 12038704].
CYP2C18 controls production of 11,12-EET [PMID 8651708]; 14,15-EET [PMID 8651708]; 16alpha-hydroxyestrone [PMID 10337002, 12038704]; 2-hydroxy-17beta-estradiol [PMID 9380738]; 5,6-EET [PMID 8651708]; 8,9-EET [PMID 8651708]; Demethylated antipyrine [PMID 8110777, 15579107]; FAD [PMID 8651708]; methanol [PMID 8110777, 15579107].